Curated chemical-gene interactions, Comparative Toxicogenomics Database
Organism: Mus musculus

Interactions in context:
- [pirinixic acid results in increased activity of PPARA protein] which results in increased abundance of the compound (PMID 20032461)

Compound: Hydroxyprogesterones (MeSH D006908)
